Type: synthetic organic

Targets:
aurora kinase B [AURKB] (inhibitor, inhibition; pIC50 7.4; human; PMID 32479083)
Janus kinase 1 [JAK1] (inhibitor, inhibition; pIC50 6.7; human; PMID 32479083)
Janus kinase 3 [JAK3] (inhibitor, inhibition; pIC50 6.1; human; PMID 32479083)
leucine rich repeat kinase 2 [LRRK2] (inhibitor, inhibition; pIC50 7.0; human; PMID 32479083)
mitogen-activated protein kinase kinase kinase 14 [MAP3K14] (inhibitor, inhibition; pIC50 8.0; human; PMID 32479083)
neurotrophic receptor tyrosine kinase 3 [NTRK3] (inhibitor, inhibition; pIC50 7.3; human; PMID 32479083)
tyrosine kinase non receptor 2 [TNK2] (inhibitor, inhibition; pIC50 6.7; human; PMID 32479083)

Ligand: NIK inhibitor 12f